squalene synthase
Rhea reaction RHEA:32299

Enzyme classification: EC 2.5.1.21, squalene synthase
Equation: 2 (2E,6E)-farnesyl diphosphate + NADH + H(+) = squalene + 2 diphosphate + NAD(+)
Left side:
- 2 x (2E,6E)-farnesyl diphosphate [2-trans,6-trans-farnesyl diphosphate(3−)]: CHEBI:175763; formula C15H25O7P2, charge -3; SMILES CC(C)=CCC/C(C)=C/CC/C(C)=C/COP(=O)([O-])OP(=O)([O-])[O-]
- NADH [NADH(2−)]: CHEBI:57945; formula C21H27N7O14P2, charge -2; SMILES NC(=O)C1=CN([C@@H]2O[C@H](COP(=O)([O-])OP(=O)([O-])OC[C@H]3O[C@@H](n4cnc5c(N)ncnc54)[C@H](O)[C@@H]3O)[C@@H](O)[C@H]2O)C=CC1
- H(+) [hydron]: CHEBI:15378; formula H, charge 1; SMILES [H+]
Right side:
- squalene: CHEBI:15440; formula C30H50, charge 0; SMILES CC(C)=CCC/C(C)=C/CC/C(C)=C/CC/C=C(\C)CC/C=C(\C)CCC=C(C)C
- NAD(+) [NAD(1−)]: CHEBI:57540; formula C21H26N7O14P2, charge -1; SMILES NC(=O)c1ccc[n+]([C@@H]2O[C@H](COP(=O)([O-])OP(=O)([O-])OC[C@H]3O[C@@H](n4cnc5c(N)ncnc54)[C@H](O)[C@@H]3O)[C@@H](O)[C@H]2O)c1
- 2 x diphosphate [diphosphate(3−)]: CHEBI:33019; formula HO7P2, charge -3; SMILES O=P([O-])([O-])OP(=O)([O-])O
Reaction SMILES (left to right): CC(C)=CCC/C(C)=C/CC/C(C)=C/COP(=O)([O-])OP(=O)([O-])[O-].CC(C)=CCC/C(C)=C/CC/C(C)=C/COP(=O)([O-])OP(=O)([O-])[O-].NC(=O)C1=CN([C@@H]2O[C@H](COP(=O)([O-])OP(=O)([O-])OC[C@H]3O[C@@H](N4C=NC5=C4N=CN=C5N)[C@H](O)[C@@H]3O)[C@@H](O)[C@H]2O)C=CC1.[H+]>>CC(C)=CCC/C(C)=C/CC/C(C)=C/CC/C=C(\C)CC/C=C(\C)CCC=C(C)C.O=P([O-])([O-])OP(=O)([O-])O.O=P([O-])([O-])OP(=O)([O-])O.NC(=O)C1=CC=C[N+]([C@@H]2O[C@H](COP(=O)([O-])OP(=O)([O-])OC[C@H]3O[C@@H](N4C=NC5=C4N=CN=C5N)[C@H](O)[C@@H]3O)[C@@H](O)[C@H]2O)=C1
Status: approved, chemically balanced.
Gene Ontology function: GO:0051996 squalene synthase [NAD(P)H] activity
Cross-references: MetaCyc RXN-13162
Comment: Multi-step reaction: RHEA:22228 and RHEA:22672.

Enzymes curated in Swiss-Prot (35 proteins, 26 organisms):
- Arabidopsis thaliana (Mouse-ear cress): SQS1, Squalene synthase 1 (P53799; experimental; PMID:18236008, PMID:7892265)
- Botryococcus braunii (Green alga): LOS, Lycopaoctaene synthase (A0A142ZC57; experimental; PMID:27050299); LSS, Squalene synthase LSS (A0A144YEA5; experimental; PMID:27050299); BSS, Squalene synthase BSS (Q9SDW9; experimental; PMID:10620354)
- Homo sapiens (Human): FDFT1, Squalene synthase (P37268; physiological direction left-to-right; experimental; PMID:10896663)
- Saccharomyces cerevisiae (strain ATCC 204508 / S288c) (Baker's yeast): ERG9, Squalene synthase ERG9 (P29704; physiological direction left-to-right; experimental; PMID:1807826, PMID:8323279)
- Solanum lycopersicum (Tomato) (Lycopersicon esculentum): SS, Squalene synthase (D0VFU8; experimental; PMID:27050299)
- Aspergillus fumigatus (strain ATCC MYA-4609 / CBS 101355 / FGSC A1100 / Af293) (Neosartorya fumigata): erg9, Squalene synthase erg9 (Q4WAG4; physiological direction left-to-right; by similarity)
- Bos taurus (Bovine): FDFT1, Squalene synthase (Q32KR6; physiological direction left-to-right; by similarity)
- Candida albicans (Yeast): ERG9, Squalene synthase ERG9 (P78589; physiological direction left-to-right; by similarity)
- Candida albicans (strain SC5314 / ATCC MYA-2876) (Yeast): ERG9, Squalene synthase ERG9 (A0A1D8PI71; physiological direction left-to-right; by similarity)
- Candida glabrata (strain ATCC 2001 / BCRC 20586 / JCM 3761 / NBRC 0622 / NRRL Y-65 / CBS 138) (Yeast) (Nakaseomyces glabratus): ERG9, Squalene synthase (Q9HGZ6)
- Cochliobolus lunatus (Filamentous fungus) (Curvularia lunata): clz20, Squalene synthase clz20 (A0A345BJQ0; by similarity)
- Dictyostelium discoideum (Social amoeba): fdfT, Squalene synthase (Q54DR1)
- Eremothecium gossypii (strain ATCC 10895 / CBS 109.51 / FGSC 9923 / NRRL Y-1056) (Yeast) (Ashbya gossypii): ERG9, Squalene synthase (Q752X9)
- Ganoderma lucidum (Ling zhi medicinal fungus) (Bracket fungus): SQS, Squalene synthase (A0SJQ5; physiological direction left-to-right; curator inference; PMID:18051320)
- Gibberella zeae (strain ATCC MYA-4620 / CBS 123657 / FGSC 9075 / NRRL 31084 / PH-1) (Wheat head blight fungus) (Fusarium graminearum): ERG9, Squalene synthase ERG9 (V6RPN0; physiological direction left-to-right; by similarity)
- Mus musculus (Mouse): Fdft1, Squalene synthase (P53798; physiological direction left-to-right; by similarity)
- Mycosarcoma maydis (Corn smut fungus) (Ustilago maydis): ERG9, Squalene synthase (Q92459)
- Neurospora crassa (strain ATCC 24698 / 74-OR23-1A / CBS 708.71 / DSM 1257 / FGSC 987): erg-6, Probable squalene synthase (Q7S4Z6)
- Nicotiana benthamiana: Squalene synthase (P53800)
- Panax ginseng (Korean ginseng): SS10, Squalene synthase 10 (A0A1P7Y0A2; physiological direction left-to-right; by similarity); SS12, Squalene synthase 12 (A0A1P7Y0A8; physiological direction left-to-right; by similarity); SS8, Squalene synthase 8 (A0A1P7Y0C9; physiological direction left-to-right; by similarity); SS13, Squalene synthase 13 (A0A1P7Y0D0; physiological direction left-to-right; by similarity); SS11, Squalene synthase 11 (A0A1P7Y0D4; physiological direction left-to-right; by similarity); SS2, Squalene synthase 2 (C9E894; physiological direction left-to-right; by similarity; PMID:29509695); SS3, Squalene synthase 3 (D2K762; physiological direction left-to-right; by similarity; PMID:29509695); SS1, Squalene synthase 1 (O48666; physiological direction left-to-right; by similarity; PMID:29509695)
- Phoma sp. (strain ATCC 20986 / MF5453): R6, Squalene synthase R6 (A0A3G1DJL2; by similarity)
- Pongo abelii (Sumatran orangutan) (Pongo pygmaeus abelii): FDFT1, Squalene synthase (Q5R6U3; physiological direction left-to-right; by similarity)
- Rattus norvegicus (Rat): Fdft1, Squalene synthase (Q02769; physiological direction left-to-right; by similarity)
- Schizosaccharomyces pombe (strain 972 / ATCC 24843) (Fission yeast): erg9, Squalene synthase (P36596; physiological direction left-to-right; curator inference; PMID:8474436)
- Williopsis jadinii (Torula yeast) (Cyberlindnera jadinii): ERG9, Squalene synthase (O74165)
- Yarrowia lipolytica (strain CLIB 122 / E 150) (Yeast) (Candida lipolytica): SQS1, Squalene synthase (Q9Y753)

Literature: PMID:12137537, PMID:10677224, PMID:10896663, PMID:11111077
